# XRCC4 (X-ray repair cross complementing 4)

Organism: Homo sapiens
Source: PhosphoSitePlus regulatory sites

Modified sites with a known effect (7):
- K210 sumoylation: QEREKDIkQEGETAI | domain XRCC4 | function: intracellular localization | process: DNA repair, induced | PMID 16478998; 25934149
- T233 phosphorylation: DPVYDEStDEESENQ | domain XRCC4 | function: molecular association, regulation | protein binding: APLF (induced); Pnk1 (induced) | PMID 18077224; 20852255
- S260 phosphorylation: KDDSIISsLDVTDIA | domain XRCC4 | process: DNA repair, induced | note: induces cell survival | PMID 30247612
- K296 ubiquitylation: QENQLQEkENSRPDS | domain XRCC4 | function: ubiquitination; intracellular localization | process: DNA repair, induced | other binding: DNA (induced) | note: recruitment to DNA damage sites | PMID 26774286
- S320 phosphorylation: HISAENMsLETLRNS | domain XRCC4 | process: DNA repair, induced | PMID 33503430
- S327 phosphorylation: SLETLRNsSPEDLFD | domain XRCC4 | function: ubiquitination; intracellular localization | process: DNA repair, induced | other binding: DNA (induced) | note: recruitment to DNA damage sites | PMID 26774286
- S328 phosphorylation: LETLRNSsPEDLFDE | domain XRCC4 | function: ubiquitination; intracellular localization | process: DNA repair, induced; DNA repair, inhibited | other binding: DNA (induced) | note: recruitment to DNA damage sites; prevents Anaphase bridge formation, prevents chromosome instability | PMID 25166505; 26774286

Protein type: DNA repair, damage
UniProt: Q13426
